# T-box(Gly) regulon

Organism: Geobacillus kaustophilus HTA426
Source: RegPrecise 3
Regulator type: RNA regulatory element
Size: 1 genes in 1 operons
Method: comparative genomics reconstruction; positions are relative to the first gene's start codon

Regulated operons:
Operon glyS
  Element: ATGGATCGCGATGAC... at -244 (score 76.9)
  glyS (GK3430): Glycyl-tRNA synthetase (EC 6.1.1.14)

Biological process: Amino acid metabolism
Effector: Gly-tRNA
Regulator family: RF00230
Regulog: T-box(Gly) - Bacillales
